Hk3 (MGI:MGI:2670962)
Organism: Mus musculus
Type: Gene Ontology causal activity model

Annotated activities:
- Hk3 has hexokinase activity [sequence orthology: GO_REF:0000008]
Other statements:
- Hk3 (located in mitochondrion) [high throughput direct assay: PMID 18614015]